MNXR170343: reaction in the MetaNetX namespace

Reaction: N-terminal N-methyl-L-alanyl-L-prolyl-L-lysyl-[protein] (MNXM1090730) + S-adenosyl-L-methionine (MNXM1363767) = N-terminal N,N-dimethyl-L-alanyl-L-prolyl-L-lysyl-[protein] (MNXM1090795) + S-adenosyl-L-homocysteine (MNXM1102167)
Not balanced or not checked.
Compounds:
- N-terminal N-methyl-L-alanyl-L-prolyl-L-lysyl-[protein] (MNXM1090730; rheaG:13786)
- S-adenosyl-L-methionine (MNXM1363767; chebi:59789), C15H23N6O5S, charge 1, SMILES C[S+](CC[C@H]([NH3+])C(=O)[O-])C[C@H]1O[C@@H](N2C=NC3=C2N=CN=C3N)[C@H](O)[C@@H]1O
- N-terminal N,N-dimethyl-L-alanyl-L-prolyl-L-lysyl-[protein] (MNXM1090795; rheaG:13970)
- S-adenosyl-L-homocysteine (MNXM1102167; chebi:57856), C14H20N6O5S, charge 0, SMILES NC1=NC=NC2=C1N=CN2[C@@H]1O[C@H](CSCC[C@H]([NH3+])C(=O)[O-])[C@@H](O)[C@H]1O

The same reaction in each source database:
- Rhea 54704: N-terminal N-methyl-L-alanyl-L-prolyl-L-lysyl-[protein] + S-adenosyl-L-methionine = N-terminal N,N-dimethyl-L-alanyl-L-prolyl-L-lysyl-[protein] + S-adenosyl-L-homocysteine + H(+)
